Organism: Rattus norvegicus

Ligands in cell-cell communication lists:
Gal (Galanin peptides): listed by ConnectomeDB2025; PMID 9722565, 9832121
Galp (Galanin-like peptide): listed by ConnectomeDB2025; inferred from the human pair; PMID 15944009
Spx: listed by ConnectomeDB2025; inferred from the human pair; PMID 24517231, 30305242

Receptor: Galr3
Protein name: Galanin receptor type 3